Candidate Homo sapiens genes, from OCR of the figure and alias matching: LDHA, ELL, PDGFB, TGFA

Caption: Genetic mutations, HIF-1α activation and metabolism of RCC. Succinate and fumarate accumulation, as well as VHL inactivation leads to increased glycolytic metabolism by HIF pathway activation. Abbreviations: FH, Fumarate hydratase; GLUT, Glucose transporter; HIF, Hypoxia-inducible factor; HRE, Hypoxia-response elements; LDH, Lactate dehydrogenase; PDGF, Platelet derived growth factor; PHD, Prolyl hydroxylases; pVHL, VHL protein; SDH, Succinate dehydrogenase; TGF, Transforming growth factor; VEGF, Vascular endothelial growth factor.
Paper: The Complex Interplay between Metabolic Reprogramming and Epigenetic Alterations in Renal Cell Carcinoma. Ana Lameirinhas, et al. Genes (Basel). 2019 Apr;10(4):264. PMC6523766, F1
Pathway figure: Genetic mutations, HIF-1A activation and metabolism of RCC
